# jasmonic acid-amino synthetase
KEGG ortholog K14506
Symbol: JAR1_4_6
EC: 6.3.2.52

Reactions catalysed:
ATP + (-)-Jasmonic acid + L-Amino acid <=> AMP + Diphosphate + Jasmonoyl-L-amino acid (R11950)

Pathways:
Plant hormone signal transduction (map04075)

Functional classification:
Enzymes > 6. Ligases > 6.3  Forming carbon-nitrogen bonds > 6.3.2  Acid-D-amino-acid ligases (peptide synthases) > 6.3.2.52  jasmonoyl---L-amino acid ligase

Genes in model organisms:
Arabidopsis thaliana (thale cress): JAR1
Oryza sativa japonica (Japanese rice): 107275638, 4324650, GH3.5

Cross-references:
GO: 0080123

References:
Staswick PE and Tiryaki I. The oxylipin signal jasmonic acid is activated by an enzyme that conjugates it to isoleucine in Arabidopsis. Plant Cell 16:2117-27 (2004) doi:10.1105/tpc.104.023549
Koo AJ et al. A rapid wound signal activates the systemic synthesis of bioactive jasmonates in Arabidopsis. Plant J 59:974-86 (2009) doi:10.1111/j.1365-313X.2009.03924.x
